# Arsanilic acid (USP/INN)
KEGG drug D02988

Properties:
Formula: C6H8AsNO3
Exact mass: 216.9720
Mol weight: 217.05

Efficacy:
Antibacterial (veterinary)

Cross-references:
CAS: 98-50-0
PubChem: 17397144
PDB-CCD: ASR[PDBj]
J-GLOBAL: J4.954I
